7alpha-Hydroxy-3-oxo-4-cholestenoate (cpd17479) in ModelSEED biochemistry

formula C27H41O4, charge -1; SMILES CC(CCC[C@@H](C)[C@H]1CC[C@H]2[C@@H]3[C@H](O)C=C4CC(=O)CC[C@]4(C)[C@H]3CC[C@]12C)C(=O)[O-]; InChIKey BERONTYQJBPFKG-MYWFJNCASA-M

KEGG C17337

Formed in:
- NAD + 3beta,7alpha-Dihydroxy-5-cholestenoate <=> NADH + H+ + 7alpha-Hydroxy-3-oxo-4-cholestenoate (rxn14049, EC 1.1.1.181)
- 2 NADPH + 2 O2 + H+ + 7alpha,26-Dihydroxy-4-cholesten-3-one => 3 H2O + 2 NADP + 7alpha-Hydroxy-3-oxo-4-cholestenoate (rxn14236, EC 1.14.13.15)